4-maleylacetoacetate (Homo sapiens): relations recorded in Recon X
Pathway Commons derived these pairs by rule from the database's reactions. Any PMIDs belong to those reactions, and may not test the pair.

4-maleylacetoacetate is produced from homogentisate [PMID 8782815, 10876237, 15479158, 32158253].
4-maleylacetoacetate is used to produce 4-fumarylacetoacetate(2-) [PMID 10373324, 11327815, 12852784, 24637752].